Organism: Homo sapiens

Regulation collected from pathway and interaction resources:
- PAK1 (Serine/threonine-protein kinase PAK 1) activates [this gene product] [Adhesome, HINT, HPRD, IntAct, Lit-BM-17, NetPath, PhosphoPoint, SPIKE, Wang; PMID 10592173, 15688026, 21900206, 9659915, 33961781, 35271311, 23455922, 11157752]
- GIT1 (ARF GTPase-activating protein GIT1) activates [this gene product] [Adhesome, HINT, HPRD, Lit-BM-17, SIGNOR, Wang; PMID 10428811, 10592173, 10896954, 16373173, 21900206, 33961781, 26507661]
- PAK2 (Serine/threonine-protein kinase PAK 2) activates [this gene product] [DOMINO, HINT, HPRD, HuRI, InnateDB, IntAct, Lit-BM-17, SPIKE, Wang; PMID 16374509, 17392278, 33961781, 35271311, 32296183]
- CDC42 (Cell division control protein 42 homolog) activates [this gene product] [HPRD, Lit-BM-17, Wang; PMID 15649357, 15306850, 25241761]
- RAC1 (Ras-related C3 botulinum toxin substrate 1) activates [this gene product] [Adhesome; PMID 10592173, 16492808]
- ARHGEF12 (Rho guanine nucleotide exchange factor 12) inhibits [this gene product] [Adhesome; PMID 10592173]
- ASAP3 (Arf-GAP with SH3 domain, ANK repeat and PH domain-containing protein 3) activates [this gene product] [SIGNOR; PMID 23776207]
- BMPR1B (Bone morphogenetic protein receptor type-1B) acts on [this gene product] [HPRD, PhosphoPoint; PMID 15761153]
- CBL (E3 ubiquitin-protein ligase CBL) inhibits [this gene product] [Adhesome; PMID 12935897]
- EPHB2 (Ephrin type-B receptor 2) acts on [this gene product] [HPRD, PhosphoPoint; PMID 10523848]
- HRAS (GTPase HRas) activates [this gene product] [Adhesome, Wang; PMID 10592173]
- PAK3 (Serine/threonine-protein kinase PAK 3) activates [this gene product] [HPRD, PhosphoPoint, Wang; PMID 9659915]
- PRKACA (cAMP-dependent protein kinase catalytic subunit alpha) inhibits [this gene product] [PhosphoSite, SIGNOR, iPTMnet; PMID 26507661]
- PRKCQ (Protein kinase C theta type) activates [this gene product] [PhosphoSite, SIGNOR, iPTMnet; PMID 25694429]
- PTK2 (Focal adhesion kinase 1) activates [this gene product] [Adhesome, Wang; PMID 17093062]
- TGFBR1 (TGF-beta receptor type-1) acts on [this gene product] [HPRD, PhosphoPoint; PMID 15761153]
- TGFBR2 (TGF-beta receptor type-2) acts on [this gene product] [HPRD, PhosphoPoint; PMID 15761153]
- Signalling regulators without a cited paper, each activates [this gene product]: ILK, KRAS, MRAS, NRAS, PAK4, PAK5, PAK6, PARVG, RRAS [Wang]; RRAS2 [KEGG, Wang]
- Signalling regulators without a cited paper, each acts on [this gene product]: PRKG1 [PhosphoSite, iPTMnet]
- AR (Androgen receptor) regulates transcription of [this gene product] [HTRIdb; PMID 20610535]
- FOXP3 (Forkhead box protein P3) regulates transcription of [this gene product] [HTRIdb; PMID 20554955]
- Phosphorylation at Ser225 by PRKCQ [PhosphoSite, SIGNOR; PMID 25694429]
- Phosphorylation at Ser488 by PRKCQ [PhosphoSite, SIGNOR; PMID 25694429]
- Phosphorylation at Ser640 by PRKACA [SIGNOR; PMID 26507661]
- Phosphorylation at Ser684 by PRKACA [PhosphoSite, SIGNOR; PMID 26507661]; PRKG1 [PhosphoSite]
- Binding partners, no direction known: ABI1 [Adhesome, Wang; PMID 16940963]; ADAM15 [DOMINO, HPRD, SPIKE; PMID 16374509]; ARHGEF7 [Adhesome, HINT, HPRD; PMID 12499396, 15306850, 33961781, 35271311]; CAPN1 [Adhesome, Wang; PMID 15611136]; GIT2 [HINT, HuRI, IntAct, Wang; PMID 33961781, 32296183]; PARVB [Adhesome, HINT, HPRD, Wang; PMID 12499396, 18325335, 15897874]; PPM1M [Adhesome, Wang; PMID 11864573]; SH2D1A [DOMINO, HPRD, Lit-BM-17, SPIKE; PMID 16983070]

Intercellular roles and location: intracellular
NetPath pathways: T Cell Receptor (TCR)

Target: ARHGEF6
Identifier: Q15052
Protein name: Rho guanine nucleotide exchange factor 6